MNXR154920: Biotin-carboxyl-carrier-protein carbon-dioxide ligase ADP-forming

Reaction: Carboxybiotin-carboxyl-carrier protein + ADP + phosphate = Holo-carboxylase + hydrogencarbonate + ATP
Not balanced or not checked.

The same reaction in each source database:
- BiGG BTCCPL (Biotin-carboxyl-carrier-protein carbon-dioxide ligase ADP-forming): ADP C10H12N5O10P2 + H+ + Phosphate + Carboxybiotin-carboxyl-carrier protein = ATP C10H12N5O13P3 + Bicarbonate + Holo-carboxylase
